Candidate Mus musculus genes, from OCR of the figure and alias matching: Map2k1, Hnrnpk, Nfya

Caption: (A) Prior to integration, the HIV protein integrase cleaves the host cell’s genomic DNA, producing p53 double stranded breaks. Double stranded DNA breaks result in the activation of DNA-PK which phosphorylates p53, starting the signaling cascade which ultimately results in apoptosis. Two transcripts whose expression is affected by p53 are the lncRNAs lincRNA-p21 and PANDA. (B) LincRNA-p21 expression is induced by p53 and it binds to hnRNP-K enabling its localization at the promoters of pro-apoptotic genes. To prevent this proapoptotic pathway, HIV mediates the initiation of the MAP2K1/ERK2 pathway which causes hnRNP-K to be sequestered in the cytoplasm. MAP2K1/ERK2 activation, therefore, protects HIV-infected cells against p53-induced apoptosis by lincRNA-p21 degradation and hnRNP-K sequestration. (C) Conversely, PANDA acts to inhibit apoptosis by binding to NF-YA and preventing its co-localization at promoter regions of apoptotic genes and is thus downregulated by p53.
Paper: The emerging role of long non-coding RNAs in HIV infection. Daniel C. Lazar, et al. Virus Res. ;212:114-126. PMC4728059, F4
Pathway figure: The emerging role of long non-coding RNAs in HIV infection
